Ataxia, Appendicular
Organism: Homo sapiens
Source: DisGeNet, disease

Members (15):
- ABCB7, ARCN1, ATP7A, CACNA1A, CACNA2D2, CACNB4, CP, EGR3, GABRA1, GABRA4, HCN1, NPC1, SCN8A, SLC2A1, UROC1